Cisplatin enters renal tubular epithelial cells through multiple transporters, including CTR1, organic anion transporters (OATs), and OCT2
Inflammation: The Pathological Axis of Cisplatin-Induced Renal Injury. Ping Tian, et al. J Inflamm Res. 2026;19(NA). PMC13007954, F2

Cisplatin enters renal tubular epithelial cells through multiple transporters, including CTR1, organic anion transporters (OATs), and OCT2. Inside the cell, cisplatin undergoes aquation, forming reactive aquated species that cause mitochondrial injury and generation of reactive oxygen species (ROS). Mitochondrial damage results in the release of mitochondrial DNA (mDNA), which activates the cGAS-STING pathway, leading to NF-kB and IRF3/IRF7 signaling and subsequent expression of type I interferons (IFN), IL-6, and TNF. These pathways collectively mediate a DNA-driven immune response. In parallel, ROS promotes JAK2-STAT1 signaling, resulting in cell cycle arrest and apoptosis. Aquated cisplatin also activates NLRP3 inflammasome and forms DNA adducts, contributing to cytotoxicity and inflammation. This integrative model illustrates the multifaceted mechanisms of cisplatin nephrotoxicity involving DNA damage, innate immunity, and cell death

Text mining of the figure suggests these Homo sapiens genes: CGAS, IRF3, IRF7, TNF, NLRP3
